Pathway figure: Genetics and Evolution of Human Pigmentation
Paper: The Genetics and Evolution of Human Pigmentation. Dorra Guermazi, et al. Biology (Basel). 2025 Aug;14(8). PMC12383888, F1
Text mining of the figure suggests these Homo sapiens genes: TYR

Caption: Melanogenesis pathway in human skin pigmentation
